Reaction: (9E)-octadecenoyl-CoA (MNXM1364156) + H2O (WATER) = (9E)-octadecenoate (MNXM1364394) + H(+) (MNXM1) + CoA (MNXM727276)
Mass and charge balanced.

The same reaction in each source database:
- BiGG: Coenzyme A + H+ + Elaidic acid = H2O H2O + 9E-Octadecenoic Acid
- Rhea: (9E)-octadecenoyl-CoA + H2O = (9E)-octadecenoate + CoA + H(+)
- VMH: Water + Elaidic acid => h + Coenzyme A + elaidate

Names: Palmitoyl Coenzyme A Hydrolase

Source identifiers: BiGG HMR_0268, Rhea 40723, VMH HMR_0268
MetaNetX MNXR158285
